# DPPA4
Type: protein
Organism: Homo sapiens
Identifier: Q7L190
Protein name: Developmental pluripotency-associated protein 4

Curated causal relations that act on it:
POU5F1 (POU domain, class 5, transcription factor 1) increases the expression of DPPA4 by transcriptional regulation (indirect).
  Evidence (PMID 17068183; Homo sapiens, embryonic stem cell): To enhance our understanding of the molecular basis of this differentiation event in humans, we used a functional genomics approach involving RNA interference-mediated suppression of OCT4 function in a human ESC line and analysis of the resulting transcriptional profiles to identify OCT4-dependent genes in human cells. We detected altered expression of >1,000 genes, including targets regulated directly by OCT4 either positively (NANOG, SOX2, REX1, LEFTB, LEFTA/EBAF DPPA4, THY1, and TDGF1) or negatively (CDX2, EOMES, BMP4, TBX18, Brachyury [T], DKK1, HLX1, GATA6, ID2, and DLX5), as well as targets for the OCT4-associated stem cell regulators SOX2 and NANOG.

SOX17/POU5F1 (complex: POU5F1, SOX17) increases the expression of DPPA4 by transcriptional regulation.
  Evidence (PMID 31583686): Both SOX2 and SOX17 are able to partner with OCT4 and, as a consequence, recognize and bind specific binding motifs.6, 7 In human and mouse ESCs, SOX2/OCT4 bind to canonical motifs (CTTTGTCATGCAAAT-like), which are composite SOX (CATTGTC-like) and OCT (ATGCAAAT-like) motifs This way SOX17 and SOX2 regulate a common set of pluripotency and GC-related genes (PRDM14, DPPA4, TDGF1, NANOG, LIN28A, TRIM71, OTX2, PIM2) (Fig. 6). Additionally, in TCam-2 cells SOX17 binds to compressed motifs or SOX motifs (not bound by SOX2 in ECs), thereby regulating the PGC specifiers PRDM1 and TFAP2C, the GC-related genes NANOS3 and BMP7 and the cancer-related genes MYC and IGF1 (Fig. 6). In 2102EP cells, SOX2 further binds canonical elements or SOX motifs (not bound by SOX17 in TCam-2), regulating additional pluripotency genes (GDF3, LEFTY2, SALL4, SOX2 and POU5F1) (Fig. 6).

SOX2/POU5F1 (complex: SOX2, POU5F1) increases the expression of DPPA4 by transcriptional regulation.
  Evidence (PMID 31583686): Both SOX2 and SOX17 are able to partner with OCT4 and, as a consequence, recognize and bind specific binding motifs.6, 7 In human and mouse ESCs, SOX2/OCT4 bind to canonical motifs (CTTTGTCATGCAAAT-like), which are composite SOX (CATTGTC-like) and OCT (ATGCAAAT-like) motifs This way SOX17 and SOX2 regulate a common set of pluripotency and GC-related genes (PRDM14, DPPA4, TDGF1, NANOG, LIN28A, TRIM71, OTX2, PIM2) (Fig. 6). Additionally, in TCam-2 cells SOX17 binds to compressed motifs or SOX motifs (not bound by SOX2 in ECs), thereby regulating the PGC specifiers PRDM1 and TFAP2C, the GC-related genes NANOS3 and BMP7 and the cancer-related genes MYC and IGF1 (Fig. 6). In 2102EP cells, SOX2 further binds canonical elements or SOX motifs (not bound by SOX17 in TCam-2), regulating additional pluripotency genes (GDF3, LEFTY2, SALL4, SOX2 and POU5F1) (Fig. 6).